Tetrahydrofolate interconversion in Francisella tularensis subsp. tularensis (strain WY96-3418)

Class: One-carbon metabolism

Member: Bifunctional protein FolD, gene folD (FTW_1287), UniProt A4IYR4, EC 1.5.1.5, 3.5.4.9
  (6R)-5,10-methylene-5,6,7,8-tetrahydrofolate + NADP(+) = (6R)-5,10-methenyltetrahydrofolate + NADPH [RHEA:22812]
  (6R)-5,10-methenyltetrahydrofolate + H2O = (6R)-10-formyltetrahydrofolate + H(+) [RHEA:23700]
  Evidence for the pathway: by sequence model
Member: Serine hydroxymethyltransferase, gene glyA (FTW_0703), UniProt A4IXD7, EC 2.1.2.1
  (6R)-5,10-methylene-5,6,7,8-tetrahydrofolate + glycine + H2O = (6S)-5,6,7,8-tetrahydrofolate + L-serine [RHEA:15481]
  Cofactors: pyridoxal 5'-phosphate
  Location: Cytoplasm
  Function: Catalyzes the reversible interconversion of serine and glycine with tetrahydrofolate (THF) serving as the one-carbon carrier. This reaction serves as the major source of one-carbon groups required for the biosynthesis of purines, thymidylate, methionine, and other important biomolecules. Also exhibits THF-independent aldolase activity toward beta-hydroxyamino acids, producing glycine and aldehydes, via a retro-aldol mechanism.
  Evidence for the pathway: by sequence model
